HOXB1
Type: protein
Organism: Homo sapiens
Identifier: P14653
Protein name: Homeobox protein Hox-B1

Curated causal relations that act on it:
HMGB1 (High mobility group protein B1) up-regulates the activity of HOXB1 by binding.
  Evidence (PMID 8890171; in vitro): We show that HMG1 interacts with proteins encoded by the HOX gene family by establishing protein-protein contacts between the HMG box domains and the HOX homeodomain. The functional role of these interactions was studied using the transcriptional activity of the human HOXD9 protein as a model. HMG1 enhances, in a dose-dependent fashion, the sequence-specific DNA binding activity in vitro, and the transcriptional activation in a co-transfection assay in vivo, of the HOXD9 protein.

PBX1 (Pre-B-cell leukemia transcription factor 1) up-regulates the activity of HOXB1 by binding.
  Evidence (PMID 10052460; in vitro; 2): Pbx1 and exd act as cofactors that enhance the DNA binding specificity of Hox proteins. The structure of the HoxB1–Pbx1–DNA ternary complex shows that HoxB1 and Pbx1 bind to overlapping binding sites located on opposite faces of the DNA.

PKNOX1 (Homeobox protein PKNOX1) up-regulates the activity of HOXB1 by binding.
  Evidence (PMID 9482740; in vitro; 2): we observe the formation of a ternary Prep1-Pbx1-HOXB1 complex on a HOXB1-responsive target in vitro. Interaction with Prep1 enhances the ability of the HOXB1-Pbx1 complex to activate transcription in a cooperative fashion from the same target.